# Division inhibition protein DicB (dicB, b1575, UniProt P09557)

Organism: Escherichia coli K-12 MG1655
General function: regulation of cell division
Specific function: Involved in cell division inhibition; this function can be repressed by DicA and DicC proteins as well as antitoxin CbeA (yeeU).

## Gene Ontology
Function: cell cycle; cell division; regulation of cell division